Automatic matches of the figure's words to Homo sapiens gene names (unchecked): NLRP3, TLR4, TLR2, CD14, FAS, SCD, AR, CRP, NFAT5

Caption: Chronic inflammation caused by uric acid and its abnormal metabolism. UA is produced in large quantities upon cellular injury and acts as an endogenous adjuvant that drives immune response even in the absence of microbial stimulation, involving complex intracellular signaling mechanisms. UA releases DAMP from ischemic tissues and dead cells, which are perceived by APCs as one of the proinflammatory endogenous danger signals, activating multiple inflammatory signaling pathways. ACC: Acetyl-CoA carboxylase; AMP: Adenosine monophosphate; AP-1: activator protein-1; AR: Aldose reductase; ASC: recruitment domain; Caspase-1: Cysteine-aspartate-specific protease-1; CD14: Cluster of differentiation 14; CKD: Chronic kidney disease; CRP: C-reactive protein; CVD: Cardiovascular Disease; ERK: Extracellular regulated protein kinases; FAS: Fatty Acid Synthase; FATP: Fatty acid transport proteins; GAGs: Glycosaminoglycans; GMP: Guanosine monophosphate; GPAT: Glycerol-3-phosphate acyltransferases; IL-1: Interleukin-1; IL-18: Interleukin-18; IL-1β: Interleukin-1β; IL-6: Interleukin-6; IMP: Inosine monophosphate; IκBα: Inhibitor kappa B alpha; JUK: c-Jun N-terminal kinase; MAPK: Mitogen-activated protein kinases; MCP-1: Monocyte chemotactic protein-1; MDA: Malondialdehyde; MD-2: Myeloid differentiation protein-2; MS: Metabolic syndrome; MSU: monosodium urate; NADPH: Nicotinamide adenine dinucleotide phosphate; NFAT5: Nuclear factors of activated T cells 5; NF-κB: Nuclear factor kappa-B; NLRP3: nucleotide-binding domain leucine-rich repeat and pyrin domain containing receptor 3; ROS: Reactive oxygen species; SCD: Stearoyl-CoA Desaturase; SREBP-1c: Sterol regulatory element-binding protein 1c; TAG: Triacylglycerol; TLR2: Toll-like receptors 2; TLR4: Toll-like receptors 4; XO: Xanthine oxidase; XOR: Xanthine oxidoreductase
Paper: Serum uric acid and its metabolism-a vital factor in the inflammatory transformation of cancer. Zongping Li, et al. J Adv Res. 2026 May;83(NA). PMC13131520, F3
Pathway figure: Chronic inflammation caused by uric acid and its abnormal metabolism
